Curated chemical-gene interactions, Comparative Toxicogenomics Database
Organism: Electrophorus electricus

The compound results in decreased activity of protein:
- ACHE (PMID 18644713)

The compound results in increased phosphorylation of protein:
- ACHE (PMID 6849937)

Interactions in context:
- the compound inhibits the reaction [ACHE protein results in increased hydrolysis of Acetylcholine] (PMID 18970653)
- the compound inhibits the reaction [ACHE protein results in increased hydrolysis of Acetylthiocholine analog] (PMID 21600321)
- the compound inhibits the reaction [ACHE protein results in increased hydrolysis of acetylthiocholine iodide] (PMID 11053541)
- [the compound results in increased phosphorylation of ACHE protein] inhibits the reaction [ACHE protein results in increased hydrolysis of Acetylthiocholine] (PMID 6849937)
- [the compound results in increased phosphorylation of ACHE protein] promotes the reaction [ACHE protein results in increased hydrolysis of indophenyl acetate] (PMID 6849937)
- pralidoxime inhibits the reaction [the compound inhibits the reaction [ACHE protein results in increased hydrolysis of Acetylthiocholine analog]] (PMID 21600321)
- Trimedoxime inhibits the reaction [the compound inhibits the reaction [ACHE protein results in increased hydrolysis of Acetylthiocholine analog]] (PMID 21600321)

Compound: Dichlorvos (MeSH D004006)
